FILIP1 (Homo sapiens): relations recorded in Comparative Toxicogenomics Database
Pathway Commons computed the links between genes from records about chemicals. Many just mean that two genes share a chemical or a treatment in the cited papers.

FILIP1 has its expression controlled by NOG [PMID 27188386].
FILIP1 is affected by 5-aza-2'-deoxycytidine [PMID 16367923, 23300844]; Aflatoxin B2 alpha [PMID 30157460]; Arsenic Trioxide [PMID 20458559]; CGP 52608 [PMID 28238834]; O-methyleugenol [PMID 32234424]; S-(1,2-dichlorovinyl)-L-cysteine [PMID 35811015]; aflatoxin B1 [PMID 22100608]; all-trans-retinoic acid [PMID 21934132]; benzo[a]pyrene [PMID 27901495, 30157460]; benzo[e]pyrene [PMID 30157460]; bis(2-ethylhexyl) phthalate [PMID 31163220]; butanal [PMID 26079696]; cadmium atom [PMID 35301059]; carbamazepine [PMID 25979313]; cisplatin [PMID 23300844]; clothianidin [PMID 31626844]; dorsomorphin [PMID 27188386]; doxorubicin [PMID 29803840]; entinostat [PMID 26272509]; ethyl methanesulfonate [PMID 23649840]; formaldehyde [PMID 23649840]; methapyrilene [PMID 30157460]; methyl methanesulfonate [PMID 23649840]; methylmercury chloride [PMID 28001369]; nickel atom [PMID 24768652, 25583101].
FILIP1 is affected by p-chloromercuribenzoic acid [PMID 26272509, 27188386]; paracetamol [PMID 29067470, 33387578]; phenylmercury acetate [PMID 26272509, 27188386]; silicon dioxide [PMID 25895662]; temozolomide [PMID 31758290]; trichostatin A [PMID 24935251]; triclosan [PMID 30510588]; valproic acid [PMID 23527032, 24935251, 28001369, 29154799].
FILIP1 is in a complex with RORA.